A biosynthetic gene cluster
Organism: Phaeobacter inhibens 2.10 (NCBI taxon 383629)
Biosynthetic class: other
Locus: CP002974.1, positions 58312-75081
Annotation: completeness unknown, quality questionable.

Genes, in cluster order
- PGA2_95p440 (AFO89679.1): FAD dependent oxidoreductase. predicted role: biosynthetic, additional; domains DAO
- PGA2_95p450 (AFO89680.1): putative ferrichrome transport ATP-binding protein. predicted role: transport
- PGA2_95p460 (AFO89681.1): ABC transporter, permease protein. predicted role: transport
- PGA2_95p470 (AFO89682.1): ABC transporter, permease protein. predicted role: transport
- PGA2_95p480 (AFO89683.1): periplasmic binding protein. predicted role: transport
- PGA2_95p490 (AFO89684.1): tonB dependent receptor. predicted role: transport
- PGA2_95p500 (AFO89685.1): putative siderophore biosynthesis protein. predicted role: biosynthetic; domains IucA_IucC
- PGA2_95p510 (AFO89686.1): putative siderophore biosynthesis protein. predicted role: biosynthetic; domains IucA_IucC
- PGA2_95p520 (AFO89687.1): putative AMP-dependent synthetase and ligase. predicted role: biosynthetic, additional; domain order AMP-binding
- PGA2_95p530 (AFO89688.1): hypothetical protein. predicted role: biosynthetic, additional; domains PP-binding
- PGA2_95p540 (AFO89689.1): hypothetical protein
- PGA2_95p550 (AFO89690.1): ABC transporter, transmembrane ATP-binding protein. predicted role: transport

References: PMID 34437838, doi:10.1016/j.chembiol.2021.08.002

This cluster makes roseobactin (MIBiG BGC0002694).

Compounds
- roseobactin: bioactivity: siderophore